Ligand: IOX1
Type: synthetic organic

Targets:
egl-9 family hypoxia inducible factor 1 [EGLN1] (inhibitor, inhibition; pIC50 4.5; human; PMID 24504543)
lysine demethylase 3A [KDM3A] (inhibitor, inhibition; pIC50 7.0; human; PMID 24504543)
lysine demethylase 4C [KDM4C] (inhibitor, inhibition; pIC50 6.2; human; PMID 24504543)
lysine demethylase 6B [KDM6B] (inhibitor, inhibition; pIC50 5.8; human; PMID 24504543)